Relations of Homo sapiens MIR516B1 in Comparative Toxicogenomics Database, through Pathway Commons

MIR516B1 is affected by benzo[a]pyrene [PMID 27901495].